GLG2 (SGD:S000003673)
GO-CAM causal activity model. Organism: Saccharomyces cerevisiae S288C.

Annotated activities:
- GLG2 has glycogenin glucosyltransferase activity [genetic interaction: PMID 8524228]
- GLG2 acts in glycogen biosynthetic process [genetic interaction: PMID 8524228]
Other statements:
- GLG2 (located in cytoplasm) [high throughput direct assay: PMID 14562095]